Caption: Chemical, biological, pathway-level and phenomic correlates of drug repositioning a) Chemical properties of repurposed drugs: Compounds in RepurposeDB mapped to ChEBI ontology (structure and role merged terminologies) b) Molecular function of repurposed drug targets: reduced representation of molecular function terms enriched among drug targets of repositioned drugs c) Targets of repurposed drugs mapped to KEGG metabolic pathways d) Distribution of semantic similarity of indications in RepurposeDB using Disease Ontology, Human Phenotype Ontology and combined scores. e) Overlap of posthoc validation of drug repositioning investigations in RepurposeDB using disease-comorbidity analyses (EHR), shared genetic architectures (SGA) and pathway cross-talks (PCT).
Paper: Systematic analyses of drugs and disease indications in RepurposeDB reveal pharmacological, biological and epidemiological factors influencing drug repositioning. Khader Shameer, et al. Brief Bioinform. 2018 Jul;19(4):656-678. PMC6192146, F4
Pathway figure: Systematic analyses of drugs and disease indications in RepurposeDB reveal pharmacological, biological and epidemiological factors influencing drug repositioning
